GHSR1a-OXTR complex
Homo sapiens, CORUM

Formation of a ghrelin receptor oxytocin receptor heterocomplex leads to a significant attenuation of OXTR-mediated Galphaq signalling (PMID: 30582955). GHSR is alternatively spliced, the splice variant in this complex is variant 1a.

Synonyms: ghrelin receptor-oxytocin receptor heterocomplex
Functions: G protein-coupled receptor signaling pathway; calcium-mediated signaling
Disease: Aberrant ghrelinergic signalling via the GHSR is associated with a multitude of disorders, spanning from obesity to depression. Oxytocinergic signalling via the OTR, plays a pivotal role in social behaviour and is involved in mood disorders, including anxiety, depression, but also addiction and obesity. Thus, the ghrelinergic and oxytocinergic system share some interesting overlapping functionalities and play key roles in the pathophysiology of certain brain disorders, which may be explained by the formation of an OXTR/GHSR heteromer (PMID: 30582955).
Drugs: Ghrelin receptor antagonist pre-treatment inhibits oxytocin receptor calcium signalling (PMID: 30582955).
Cell line: HEK293A cells
Purification: fluorescent resonance energy transfer
Reference: PMID 30582955

Subunits (2):
- OXTR (oxytocin receptor): Oxytocin receptor
- GHSR (growth hormone secretagogue receptor): Growth hormone secretagogue receptor type 1
